Structure of different PRRS in the cytoplasm and nucleus
Pattern recognition receptors: function, regulation and therapeutic potential. Ruochan Chen, et al. Signal Transduct Target Ther. 2025;10(NA). PMC12246121, F3

Structure of different PRRS in the cytoplasm and nucleus. a The structure of cGAS. Upon cytosolic DNA detection, cGAS synthesizes 2'3’-cGAMP from ATP and GTP. The produced 2'3’-cGAMP acts as a second messenger, binding to and activating the ER-resident protein STING. This interaction leads to the dimerization and autophosphorylation of STING, which then recruits and activates TBK1. Subsequently, TBK1 phosphorylates the transcription factor IRF3, promoting its dimerization, nuclear translocation, and activation of ISGs. This pathway is crucial for the induction of type I interferon responses against intracellular pathogens. b The functional domains of HNRNPA2/B1. The N-terminal of HNRNPA2/B1 proteins contains two RNA recognition motifs (RRM1 and RRM2), and the C-terminal is a glycine-rich low-complexity region (LC) containing an RGG box, an M9 nuclear localization signal (NLS), and a core prion-like domain (PrLD), reference from.602 c The structure of NLRs. NLRs are composed of three main domains: one is the central nucleotide-binding domain, also known as the NACHT domain (synthesized by the abbreviations of the following four kinds of NLR members: NAIP, CIITA, HETE, and TEP1; LRRs at the C-terminus, which are used to identify ligands; and the N-terminal effector domain, which is the protein interaction domain, such as CARD or PYD. Based on their distinct N-terminal effector domains, the NLRs can be categorized into five subfamilies. NLRA, NLRB, NLRC, NLRP, and NLRX1. d The structure of CLRs, exemplified by AIM. Structurally, AIM2 consists of a C-terminal HIN-200 domain and an N-terminal PYD. Acting as a cytosolic DNA receptor, AIM2 directly interacts with dsDNA through its HIN-200 domain. The PYD of AIM2 engages with the corresponding PYD of the inflammasome adapter protein ASC. Subsequently, the CARD of ASC connects with the CARD of procaspase-1, leading to the formation of the AIM2 inflammasome. This figure is created by BioRender (https://app.biorender.com)

Automatic matches of the figure's words to Homo sapiens gene names (unchecked): IRF5, IRF7, CGAS, TBK1, HNRNPA2B1, NLRP3, CIITA, NAIP, NLRX1, IRF3, RRM1, RRM2, AIM2, NEK7, GSDMD
